MX1: innate immunity interactions
Curated in InnateDB. Organism: Homo sapiens.

APP interacts with MX1 (physical association). protein array, PMID 21832049
ISG15 physically interacts with MX1 (physical interaction). coimmunoprecipitation, epithelial cell, cervical cancer cell line, PMID 16009940
MX1 interacts with IRF3 (physical association; MX1 dna). affinity chromatography technology, epithelial cell of lung, lung adenocarcinoma cell line, PMID 17494065
MX1 physically associates with MX1 (physical association). anti tag coimmunoprecipitation, epithelial cell, embryonic kidney cell line, PMID 20428112; cosedimentation in solution, PMID 20428112
MX1 physically associates with MX1 (physical association; MX1 as self, MX1 as self). anti tag coimmunoprecipitation, epithelial cell, embryonic kidney cell line, PMID 20428112; cosedimentation in solution, PMID 20428112
MX1 physically interacts with MX1 (physical interaction). x-ray crystallography, PMID 20428112